An enzyme class
Reactions measured:
- H2O + Met-enkephalin-Arg <-> L-Arginine + MET-enkephalin
- H2O + Met-enkephalin-Lys <-> L-Lysine + MET-enkephalin
- H2O + Leu-enkephalin-Arg <-> L-Arginine + Leu-enkephalin
- H2O + Bradykinin <-> L-Arginine + des-Arg9-bradykinin
- H2O + Dansyl-Ala-Arg <-> L-Arginine + Dansyl-Ala

EC 3.4.17.12, carboxypeptidase M (SABIO-RK enzyme)
Other names: CPM
Class: Hydrolases > Acting on peptide bonds (peptide hydrolases) > Metallocarboxypeptidases